# Ethanolamine ammonia-lyase complex
Organism: Escherichia coli K-12
Complex Portal accession: CPX-2313
Also called: EAL; Coenzyme B12-dependent ethanolamine ammonia-lyase; Adenosylcobalamin-dependent ethanolamine ammonia-lyase; Ethanolamine deaminase
Assembly: Heterododecameric

Catalyzes the adenosylcobalamin (coenzyme B12)-dependent conversion of ethanolamine to acetaldehyde and ammonia and enabling growth on ethanolamine. The complex acts on both enantiomers of ethanolamine.

Properties: Forms a propeller-like shape with six alpha-subunits form a ring core, and each beta-subunit projects out from its adjacent alpha-subunit. The cobalamin molecule is bound in the interface of the alpha- and beta-subunits.

Gene Ontology: ethanolamine ammonia-lyase activity (GO:0008851); ethanolamine ammonia-lyase complex (GO:0009350); ethanolamine catabolic process (GO:0046336)

Components:
cobamamide (CHEBI:18408), 6 copies
eutB (Ethanolamine ammonia-lyase large subunit, UniProt P0AEJ6), 6 copies
eutC (Ethanolamine ammonia-lyase small subunit, UniProt P19636), 6 copies

EC: 4.3.1.7
Rhea reactions: RHEA:15313
PDB structures: 3abr, 3abo, 3abs, 3abq
Evidence: physical interaction evidence used in manual assertion (ECO:0000353); intact:EBI-9521389
References: PMID 29797764